Regulon: NrdR regulon
Species: Rhodospirillum rubrum ATCC 11170
Database: RegPrecise 3
Biological process: Deoxyribonucleotide biosynthesis
Effector: Deoxyribonucleotides
Regulator family: NrdR
Regulator locus tag: Rru_A1826
Regulog: NrdR - Rhodospirillales
Regulator type: Transcription factor
Regulation mode: repressor
Size: 3 genes in 2 operons
Method: comparative genomics reconstruction; positions are relative to the first gene's start codon

Regulated operons:
Operon nrdJ
  Site: AAGCTAGATCTTGTGG at -195 (score 4.7)
  nrdJ (Rru_A2441): Ribonucleotide reductase of class II (coenzyme B12-dependent) (EC 1.17.4.1)
Operon nrdA-nrdB
  Site: CCACAATATCCGGGGC at -259 (score 4.7)
  nrdA (Rru_A1444): Ribonucleotide reductase of class Ia (aerobic), alpha subunit (EC 1.17.4.1)
  nrdB (Rru_A1445): Ribonucleotide reductase of class Ia (aerobic), beta subunit (EC 1.17.4.1)
